Chen2011/1 - bone marrow invasion absolute model (BioModels BIOMD0000000793)

Organism: Homo sapiens
Publication: PMID 21967667
Annotated as: NCIT:C20625

The paper describes a model of tumor invasion to bone marrow. Created by COPASI 4.26 (Build 213)
This model is described in the article: Modeling invasion of metastasizing cancer cells to bone marrow utilizing ecological principles Kun-Wan Chen, Kenneth J Pienta Theoretical Biology and Medical Modelling 2011, 8:36
Abstract:
Background: The invasion of a new species into an established ecosystem can be directly compared to the steps involved in cancer metastasis. Cancer must grow in a primary site, extravasate and survive in the circulation to then intravasate into target organ (invasive species survival in transport). Cancer cells often lay dormant at their metastatic site for a long period of time (lag period for invasive species) before proliferating (invasive spread). Proliferation in the new site has an impact on the target organ microenvironment (ecological impact) and eventually the human host (biosphere impact). Results: Tilman has described mathematical equations for the competition between invasive species in a structured habitat. These equations were adapted to study the invasion of cancer cells into the bone marrow microenvironment as a structured habitat. A large proportion of solid tumor metastases are bone metastases, known to usurp hematopoietic stem cells (HSC) homing pathways to establish footholds in the bone marrow. This required accounting for the fact that this is the natural home of hematopoietic stem cells and that they already occupy this structured space. The adapted Tilman model of invasion dynamics is especially valuable for modeling the lag period or dormancy of cancer cells. Conclusions: The Tilman equations for modeling the invasion of two species into a defined space have been modified to study the invasion of cancer cells into the bone marrow microenvironment. These modified equations allow a more flexible way to model the space competition between the two cell species. The ability to model initial density, metastatic seeding into the bone marrow and growth once the cells are present, and movement of cells out of the bone marrow niche and apoptosis of cells are all aspects of the adapted equations. These equations are currently being applied to clinical data sets for verification and further refinement of the models.

Compartments: bone marrow (size 1) BTO:0000141, NCIT:C94498

Species
- H: initial 0.6; CL:0000037. HSC density init=0.6/0.6/0.4
- T: initial 0.0001; CL:0001064. cancer cell density int=0.0001/0.1/0.0001

Reactions
1. HSC growth: (nothing) => H
   rate = bone_marrow * hg(b1, H)
   GO:0008283
2. HSC death: H => (nothing)
   rate = bone_marrow * u1 * H
   GO:0008219
3. Tumor growth: (nothing) => T
   modifier: H
   rate = bone_marrow * tg(b2, T, H)
   GO:0008283
4. Tumor death: T => (nothing)
   rate = bone_marrow * u2 * T
   GO:0008219
5. Tumor inhibition: T => (nothing)
   modifier: H (raises the rate)
   rate = bone_marrow * ti(b1, T, H)
   GO:0008219

Functions
- hg(b1, H) = b1 * H * (1 - H)
- tg(b2, T, H) = b2 * T * (1 - T - H)
- ti(b1, T, H) = b1 * T * H

Parameters
b1 = 0.2 1; u1 = 0.1 1; b2 = 0.8 1; u2 = 0.1 1